Pathway: L-histidine degradation into L-glutamate
Organism: Pseudomonas savastanoi pv. phaseolicola (strain 1448A / Race 6) (Pseudomonas syringae pv. phaseolicola (strain 1448A / Race 6))

Class: Amino-acid degradation

Sub-pathway: N-formimidoyl-L-glutamate from L-histidine
Step 2 of 3: Urocanate hydratase, gene hutU (PSPPH_4860), UniProt Q48CE0, EC 4.2.1.49
  4-imidazolone-5-propanoate = trans-urocanate + H2O [RHEA:13101]
  Cofactors: NAD(+)
  Location: Cytoplasm
  Function: Catalyzes the conversion of urocanate to 4-imidazolone-5-propionate.
  Evidence for the pathway: by sequence model
Step 3 of 3: Imidazolonepropionase, gene hutI (PSPPH_4867), UniProt Q48CD3, EC 3.5.2.7
  4-imidazolone-5-propanoate + H2O = N-formimidoyl-L-glutamate [RHEA:23660]
  Cofactors: Zn(2+), Fe(3+)
  Location: Cytoplasm
  Evidence for the pathway: by sequence model
